Quantitative Proteomics Analysis of Macrophage Rafts Reveals Compartmentalized Activation of the Proteasome and of Proteasome-mediated ERK Activation in Response to Lipopolysaccharide
Quantitative Proteomics Analysis of Macrophage Rafts Reveals Compartmentalized Activation of the Proteasome and of Proteasome-mediated ERK Activation in Response to Lipopolysaccharide. Suraj Dhungana, et al. Mol Cell Proteomics. 2009 Jan;8(1):201-213. PMC2621002, F3

An enlarged section of the ubiquitin-proteasome system canonical pathway highlighting proteasome subunits and their reported IFNγ-induced exchange in formation of the “immunoproteasome” (, ). The gray-shaded subunits were identified in macrophage DRMs. PSM, proteasome subunit; THIMET, thimet oligopeptidase 1; TAP, transporter 1 ATP-binding cassette (TAP1 and TAP2); IFNG, interferon-γ; ER, endoplasmic reticulum; MHC, major histocompatibility complex. The proteasome subunits with the asterisks represent components observed in more than one biological sample, and the double lined shapes represent a group of proteins/protein complex.
